# ERRFI1
Organism: Homo sapiens
Identifier: Q9UJM3
Protein name: ERBB receptor feedback inhibitor 1

Regulation collected from pathway and interaction resources:
- EGFR (Epidermal growth factor receptor) activates ERRFI1 [BioGRID, CancerCellMap, DIP, HINT, HPRD, InnateDB, IntAct, Lit-BM-17, NetPath, PhosphoPoint, REACH, RLIMS-P, SIGNOR, Sparser; PMID 18046415, 11843178, 18776048, 23273428, 19815557, 20946980, 24189400, 26280531, 34591642, 35512704, 18271526, 19531499, 23956138, 24797263, 28911855, 29574142]
- ABL1 (Tyrosine-protein kinase ABL1) acts on ERRFI1 [PhosphoSite; PMID 22975324, 26967626, 32574989]
- ERBB2 (Receptor tyrosine-protein kinase erbB-2) acts on ERRFI1 [HPRD, IntAct, Lit-BM-17, PhosphoPoint; PMID 11003669, 25640309, 24189400]
- CHEK1 (Serine/threonine-protein kinase Chk1) inhibits ERRFI1 [PhosphoSite, REACH, RLIMS-P, SIGNOR, Sparser, iPTMnet; PMID 22505024, 29196224]
- SRC (Proto-oncogene tyrosine-protein kinase Src) inhibits ERRFI1 [RLIMS-P, SIGNOR, iPTMnet; PMID 26280531]
- Signalling regulators without a cited paper, each activates ERRFI1: HGF [Wang]
- AR (Androgen receptor) regulates transcription of ERRFI1 [HTRIdb; PMID 20610535]
- CEBPA (CCAAT/enhancer-binding protein alpha) regulates transcription of ERRFI1 [JASPAR, PAZAR, DoRothEA confidence C; PMID 20219941]
- HIF1A (Hypoxia-inducible factor 1-alpha) induces transcription of ERRFI1 [DoRothEA-A, PAZAR, RegNetwork, TRED, DoRothEA confidence A; PMID 21447827]
- PGR (Progesterone receptor) induces transcription of ERRFI1 [ExTRI, NTNU.Curated; PMID 19439667]
- SMARCA4 (SWI/SNF-related matrix-associated actin-dependent regulator of chromatin subfamily A member 4) regulates transcription of ERRFI1 [PAZAR; PMID 19505939]
- STAT6 (Signal transducer and activator of transcription 6) regulates transcription of ERRFI1 [PAZAR; PMID 21828071]
- hsa-miR-148a targets the mRNA of ERRFI1 [miRTarBase; PMID 24425048]
- hsa-miR-200b-3p targets the mRNA of ERRFI1 [miRecords; PMID 19671845]
- hsa-miR-200c targets the mRNA of ERRFI1 [miRTarBase, miRecords; PMID 19671845]
- hsa-miR-429 targets the mRNA of ERRFI1 [miRecords; PMID 19671845]
- Phosphorylation at Ser251 by CHEK1 [PhosphoSite, REACH, RLIMS-P, SIGNOR, Sparser; PMID 22505024]
- Phosphorylation at Ser302 by CHEK1 [PhosphoSite]
- Phosphorylation at Tyr394 by EGFR [REACH, RLIMS-P, SIGNOR, Sparser; PMID 26280531, 28911855, 29574142]; ABL1 [PhosphoSite]
- Phosphorylation at Tyr395 by ABL1 [PhosphoSite]
- Binding partners, no direction known: ERRFI1 [HINT, NetPath; PMID 18046415, 19531499]; FYN [HINT, HuRI; PMID 33961781]; GAB2 [Cui2007, Wang]; GRB2 [HINT, HuRI, InnateDB, IntAct, Lit-BM-17, NetPath, SPIKE; PMID 20351267, 21706016, 33961781, 21988832, 20936779, 32296183, 24189400, 19531499]

Intercellular roles and location: intracellular, plasma membrane, transmembrane
SIGNOR pathways: EGFR Signaling
NetPath pathways: Epidermal growth factor receptor (EGFR)